Reaction: beta-D-galactosyl-N-(tetracosanoyl)sphingosine + D-Galactose = Trihexosyl ceramide (homo sapiens) + H2O
Not balanced or not checked.
Compounds:
- beta-D-galactosyl-N-(tetracosanoyl)sphingosine (MNXM1105733; chebi:75186), C48H93NO8, charge 0, SMILES CCCCCCCCCCCCC/C=C/[C@@H](O)[C@H](CO[C@@H]1O[C@H](CO)[C@H](O)[C@H](O)[C@H]1O)NC(=O)CCCCCCCCCCCCCCCCCCCCCCC
- D-Galactose (MNXM1364488; biggM:gal), C6H12O6, charge 0, SMILES OC[C@H]1O[C@H](O)[C@H](O)[C@@H](O)[C@H]1O
- Trihexosyl ceramide (homo sapiens) (MNXM91318; biggM:thcrm_hs), C37H66NO18*, charge 0, SMILES [*]C(=O)N[C@@H](CO[C@@H]1O[C@H](CO)[C@@H](O[C@@H]2O[C@H](CO)[C@H](O[C@H]3O[C@H](CO)[C@H](O)[C@H](O)[C@H]3O)[C@H](O)[C@H]2O)[C@H](O)[C@H]1O)[C@H](O)C=CCCCCCCCCCCCCC
- H2O (WATER; mnx:WATER), H2O, charge 0, SMILES [H]O[H]

The same reaction in each source database:
- BiGG: D-Galactose + Galactosyl glucosyl ceramide = H2O H2O + Trihexosyl ceramide (homo sapiens)

Names: Alpha-Galactosidase, Lysosomal; Alpha-Galactosidase

Source identifiers: BiGG GLA2l, BiGG HMR_0803
MetaNetX MNXR157744
